Curated chemical-gene interactions, Comparative Toxicogenomics Database
Organism: Cyprinus carpio

The compound results in increased expression of mRNA:
- BTG4, CAM, CEL, FABP7B, FN1B, GSTA.1, METTL1, NPR2, RPL41, RPL6, RPS15, VANGL2, VTG1, VTG2, VTG3, ZP2 (PMID 17912697)
- COX1, COX2, COX3 (PMID 16835292)

The compound results in decreased expression of mRNA:
- APOB, ELA2, MTTP, ODAD4 (PMID 17912697)
- APOA2 (PMID 16835292)

The compound affects the expression of mRNA:
- CYTB (PMID 17912697)

Compound: 4-nonylphenol (MeSH C041594)
